Valine metabolic pathway involved in HIBCH (A), and mechanism of HIBCH deficiency with the resulting clinical phenotypes (B)
Cinical, Metabolic, and Genetic Analysis and Follow-Up of Eight Patients With HIBCH Mutations Presenting With Leigh/Leigh-Like Syndrome. Junling Wang, et al. Front Pharmacol. 2021;12:605803. PMC7982470, F1

Schematic representation of the valine metabolic pathway involved in HIBCH (A), and mechanism of HIBCH deficiency with the resulting clinical phenotypes (B). SCPCM, S-(2-caboxypropyl)cysteamine; 23DH2MB, 2,3-dihydroxy-2-methylbutyrate.
